ARO8 (SGD:S000003170)
Organism: Saccharomyces cerevisiae S288C
Type: Gene Ontology causal activity model

Annotated activities:
- ARO8 has L-2-aminoadipate:2-oxoglutarate transaminase activity [PMID 19342587, PMID 9491082]
- ARO8 has aromatic-amino-acid:2-oxoglutarate transaminase activity [PMID 9491082]
- ARO8 acts in L-phenylalanine biosynthetic process [PMID 9491082]
- ARO8 acts in L-tyrosine biosynthetic process [PMID 9491082]
Other statements:
- ARO8 (located in cytoplasm) [PMID 14562095]